Type: synthetic organic

Targets:
5-ht1e receptor [HTR1E] (agonist, full agonist; pKi 8.7; human)
5-HT1F receptor [HTR1F] (agonist, full agonist; pKi 8.9; human)

Ligand: BRL-54443